Organism: Phenylobacterium zucineum (strain HLK1)

Sub-pathway: L-isoleucine from 2-oxobutanoate
Step 2 of 4: Ketol-acid reductoisomerase (NADP(+)), gene ilvC (PHZ_c0777), UniProt B4RG67, EC 1.1.1.86
  (2R)-2,3-dihydroxy-3-methylbutanoate + NADP(+) = (2S)-2-acetolactate + NADPH + H(+) [RHEA:22068]
  (2R,3R)-2,3-dihydroxy-3-methylpentanoate + NADP(+) = (S)-2-ethyl-2-hydroxy-3-oxobutanoate + NADPH + H(+) [RHEA:13493]
  Cofactors: Mg(2+)
  Function: Involved in the biosynthesis of branched-chain amino acids (BCAA). Catalyzes an alkyl-migration followed by a ketol-acid reduction of (S)-2-acetolactate (S2AL) to yield (R)-2,3-dihydroxy-isovalerate. In the isomerase reaction, S2AL is rearranged via a Mg-dependent methyl migration to produce 3-hydroxy-3-methyl-2-ketobutyrate (HMKB). In the reductase reaction, this 2-ketoacid undergoes a metal-dependent reduction by NADPH to yield (R)-2,3-dihydroxy-isovalerate.
  Evidence for the pathway: by sequence model

Pathway: L-isoleucine biosynthesis (amino-acid biosynthesis) in Phenylobacterium zucineum (strain HLK1).
